EXT2 (Homo sapiens): relations recorded in Recon X
The pairs below are inferred automatically from reactions and complexes. Any citations are for those, not for the pair itself.

EXT2 catalyses a step that follows the step catalysed by EXTL1 [PMID 7550340, 8782816, 9037597, 9473480, 9479495, 9620772 and 5 more]; EXTL3 [PMID 7550340, 8782816, 9037597, 9450183, 9473480, 9479495 and 7 more]; SLC35D2 [PMID 6496574, 7550340, 7711731, 8782816, 8894688, 8981950 and 18 more].
EXT2 catalyses a step that precedes the step catalysed by ENTPD4 [PMID 7550340, 8782816, 9037597, 9473480, 9479495, 9556635 and 8 more]; EXTL1 [PMID 7550340, 8782816, 9037597, 9473480, 9479495, 9620772 and 5 more]; EXTL3 [PMID 7550340, 8782816, 9037597, 9473480, 9479495, 9620772 and 5 more]; GLCE [PMID 7550340, 7601448, 8782816, 9037597, 9230113, 9473480 and 11 more]; NDST1 [PMID 7550340, 7601448, 8782816, 9037597, 9230113, 9473480 and 11 more]; NDST2 [PMID 7550340, 7601448, 8782816, 9037597, 9230113, 9473480 and 11 more]; NDST3 [PMID 7550340, 7601448, 8782816, 9037597, 9230113, 9473480 and 11 more]; NDST4 [PMID 7550340, 7601448, 8782816, 9037597, 9230113, 9473480 and 11 more].
EXT2 controls consumption of UDP-N-acetyl-alpha-D-glucosamine(2-) [PMID 6496574, 7550340, 7711731, 8782816, 8894688, 8981950 and 15 more]; UDP-alpha-D-glucuronate(3-) [PMID 6496574, 7550340, 7711731, 8782816, 8894688, 8981950 and 10 more].
EXT2 controls production of UDP(3-) [PMID 7550340, 8782816, 9037597, 9463333, 9473480, 9479495 and 7 more].
EXT2 is in a complex with EXT1 [PMID 10639137, 14681455, 36402845, 36593275].